Relations of Homo sapiens OR6B2 in Comparative Toxicogenomics Database, through Pathway Commons

OR6B2 is affected by 4,4'-sulfonyldiphenol [PMID 31601247]; benzo[a]pyrene [PMID 27901495]; bisphenol A [PMID 31601247]; fulvestrant [PMID 31601247]; valproic acid [PMID 29154799].